Dammarenediol II (cpd21072) in ModelSEED biochemistry

formula C30H52O2, charge 0, mass 444.0; SMILES CC(C)=CCCC(C)(O)[C@H]1CC[C@]2(C)[C@@H]1CC[C@@H]1[C@@]3(C)CC[C@H](O)C(C)(C)[C@@H]3CC[C@]12C; InChIKey NLHQJXWYMZLQJY-TXNIMPHESA-N

Synonyms: (20S)-Dammar-24-ene-3beta,20-diol; (20S)-dammar-24-ene-3beta,20-diol; (20S)-dammarenediol; (3beta)-dammar-24-ene-3,20-diol; 3beta-dammar-24-ene-3,20-diol; 3beta-glucodammar-24-ene-3,20-diol; 8-methyl-18-nor-lanost-24-en-3beta,20-diol; 8-methyl-18-nor-lanost-24-ene-3beta,20-diol

KEGG C19829; MetaCyc CPD-9240; ChEBI 62416

Formed in:
- H2O + Squalene 2,3-oxide => Dammarenediol II (rxn16547, EC 4.2.1.125)
Consumed in:
- Dammarenediol II => ginsenoside Rd (rxn25212)
- NADPH + O2 + H+ + Dammarenediol II => H2O + NADP + Protopanaxadiol (rxn40311, EC 1.14.13.183)
- O2 + Reduced flavin + Dammarenediol II <=> H2O + H+ + Flavin + Protopanaxadiol (rxn42103, EC 1.14.14.120)
- UDP-glucose + Dammarenediol II <=> UDP + H+ + (20S)-20-O-beta-(D-glucosyl)-3-hydroxydammarene (rxn47903)
- O2 + Dammarenediol II + reduced [NADPH--hemoprotein reductase] <=> H2O + H+ + (20S)-protopanaxadiol + oxidized [NADPH--hemoprotein reductase] (rxn50837)
- UDP-glucose + Dammarenediol II <=> UDP + H+ + (20S)-20-O-(beta-D-glucosyl)-3-hydroxydammarene (rxn54598)